RAP1B: pathway-derived functional interactions
Reactome functional interaction network. Organism: Homo sapiens.

RAP1B acts on [activation] ARAP1, BRAF, CDC42, CDH1, CTNNA1, CTNNB1, CTNND1, FARP2, MAP3K2, PIK3CA, PIK3R1, PTK2B, VAV2.
RAP1B acts on and is acted on by [activation, catalysis, same complex, shared input] CRK.
RAP1B acts on and is acted on by [activation] PXN.
RAP1B is acted on by [activation, catalysis, same complex, shared input] BCAR1.
RAP1B is acted on by [activation, catalysis, shared input] SIPA1.
RAP1B is acted on by [activation, catalysis] CRKL, RAPGEF1.
RAP1B is acted on by [activation, same complex, shared input] PTK2.
RAP1B is acted on by [activation] BDNF, CBL, FRS2, FRS3, GAB2, ITGAM, ITGB2, NTRK2, PTPN11.
RAP1B is acted on by [catalysis, same complex, shared input] GRB2, SRC.
RAP1B is acted on by [catalysis] GAB1, GARNL3, HGF, MET, PTPN1, RAP1GAP, RAPGEF3, RAPGEF4, RASGRP1, RASGRP2, RASGRP4.
RAP1B is functionally linked, without direction, to [catalysis, inhibition] RAP1GAP2.
RAP1B is functionally linked, without direction, to [same complex, shared input] AFDN, APBB1IP, CSK, FGA, FGB, FGG, FN1, ITGA2B, ITGB3, RAF1, SHC1, SOS1, SYK, TLN1, VWF.
RAP1B is functionally linked, without direction, to [same complex] VCL.
RAP1B is inhibited by (-) [inhibition] YWHAB, YWHAZ.